Automatic matches of the figure's words to Homo sapiens gene names (unchecked): DEPTOR, TSC2, TBC1D7, TSC1, RHEB

Caption: The mTOR signaling pathway. The key signaling pathways that regulate mTORC1 and mTORC2 and the composition of each mTOR complex are depicted. Multiple inputs from growth factors, amino acids, cellular energy status, and stress are integrated into mTORC1 through the mechanisms shown. When mTORC1 is active, it plays a major role in promoting cell growth and proliferation by stimulating various anabolic processes such as protein, lipid, and nucleotide synthesis and ribosome biogenesis, and by inhibiting catabolic processes such as autophagy. mTORC2 is regulated by growth factors through a poorly identified mechanism, but unlike mTORC1, it does not respond to other upstream signals derived from nutrients or stress.
Paper: Nutrient Regulation of the mTOR Complex 1 Signaling Pathway. Sang Gyun Kim, et al. Mol Cells. 2013 Jun 30;35(6):463-473. PMC3887879, F1
Pathway figure: MTOR signaling pathway
